RTN4R (Homo sapiens): relations recorded in Comparative Toxicogenomics Database
Pathway Commons computed the links between genes from records about chemicals. Many just mean that two genes share a chemical or a treatment in the cited papers.

RTN4R has its expression controlled by NOG [PMID 27188386].
RTN4R is affected by Aflatoxin B2 alpha [PMID 30157460]; Arsenic [PMID 25304211]; N(alpha)-methyl-L-tryptophan [PMID 31054353]; Resveratrol [PMID 23557933]; S-(1,2-dichlorovinyl)-L-cysteine [PMID 35811015]; acrylamide [PMID 32763439]; aflatoxin B1 [PMID 30157460]; all-trans-retinoic acid [PMID 33167477]; benzene-1,2,4-triol [PMID 24530881]; benzo[a]pyrene [PMID 30157460]; butanal [PMID 26079696]; calcitriol [PMID 16002434]; cisplatin [PMID 27392435]; cyclosporin A [PMID 27989131]; dorsomorphin [PMID 27188386]; fulvestrant [PMID 31601247]; hydrogen peroxide [PMID 20044591]; lead(0) [PMID 22313790, 28903495]; lipopolysaccharide [PMID 35811015]; niclosamide [PMID 36318118]; paracetamol [PMID 29067470, 33387578]; phenylmercury acetate [PMID 26272509, 27188386]; silicon dioxide [PMID 25895662]; tert-butyl hydroperoxide [PMID 29432895]; thimerosal [PMID 27188386].
RTN4R is affected by triclosan [PMID 30510588]; tris(2-butoxyethyl) phosphate [PMID 29024780]; valproic acid [PMID 29154799].